Automatic matches of the figure's words to Homo sapiens gene names (unchecked): ACE2, MAVS, TMPRSS2, CXCL10, CCL2, IL6, IL4, CD4, IFNG, IL2, IL21
Automatic matches of the figure's words to Mus musculus gene names (unchecked): Ace2, Mavs, Tmprss2, Cxcl10, Ccl2, Il1, Il6, Il4, Cd4, Ifng, Il2, Il21

Caption: Immunopathology of COVID-19. (A) Pathway by which SARS-CoV-2 induces expression of cytokines, chemokines, and interferons. SARS-CoV-2 binds to host ACE2 and TMPRSS2 to gain entry into cells and then releases its RNA to the cytoplasm. This RNA is then recognized by the innate immune pathway via PAMP receptors including RIG-I and MDA-5, which then bind to MAVS that activates NF-κB through a signalling cascade involving E3 ubiquitin kinases. Activated NF-κB can then translocate into the nucleus, where it induces transcription of pro-inflammatory cytokines and chemokines. The E3 ubiquitin kinases and ligands also phosphorylate IRF3 and IRF7, which enter the nucleus to initiate transcription of IFN I. (B) Mechanisms of evasion of the innate immune response by SARS-CoV-2. Although IFNs play a key role in the initiation of the innate immune response, SARS-CoV-2 induces delayed IFN I secretion, particularly in older patients and those with comorbidities, which reduces chemotaxis resulting in a weaker innate immune response. This weakened response allows enhanced viral replication, which results in hyper-activation of Th1 cells that, in turn, activate macrophages by releasing IFN-γ. This activation leads to the production and secretion of IL1, IL6, IL8, and TGF-β, the latter of which activates Th17 cells to secrete IL17, which, collectively, produces the cytokine storm.
Paper: SARS-CoV-2 infection and oxidative stress: Pathophysiological insight into thrombosis and therapeutic opportunities. Mohammad Shah Alam, et al. Cytokine Growth Factor Rev. 2022 Feb;63:44-57. PMC8591899, F1
Pathway figure: SARS-CoV-2 infection and oxidative stress: Pathophysiological insight into thrombosis and therapeutic opportunities
